Relations of Homo sapiens TNN in Comparative Toxicogenomics Database, through Pathway Commons
Pathway Commons computed the links between genes from records about chemicals. Many just mean that two genes share a chemical or a treatment in the cited papers.

TNN has its expression controlled by NOG [PMID 27188386].
TNN has its state changed by CXCL8 [PMID 25435355, 28238931]; HSPA1A [PMID 25435355, 31730894].
TNN is affected by Aflatoxin B2 alpha [PMID 30157460]; aflatoxin B1 [PMID 27153756]; belinostat [PMID 27188386]; benzo[a]pyrene [PMID 25435355, 27901495]; benzo[e]pyrene [PMID 30157460]; calcitriol [PMID 16002434]; dorsomorphin [PMID 27188386]; entinostat [PMID 26272509, 27188386]; ethyl methanesulfonate [PMID 23649840]; ethylparaben [PMID 37690743]; formaldehyde [PMID 23649840]; isotretinoin [PMID 20436886]; methapyrilene [PMID 30157460]; methyl methanesulfonate [PMID 23649840]; nickel atom [PMID 24768652, 25583101]; panobinostat [PMID 26272509, 27188386]; trichostatin A [PMID 24935251]; valproic acid [PMID 24383497, 24935251]; vorinostat [PMID 26272509, 27188386].